RHEA:28647: acetophenone carboxylase

Enzyme classification: EC 6.4.1.8, acetophenone carboxylase
Equation: acetophenone + hydrogencarbonate + 2 ATP + H2O = 3-oxo-3-phenylpropanoate + 2 ADP + 2 phosphate + 2 H(+)
Participants:
- acetophenone: CHEBI:27632; formula C8H8O, charge 0; SMILES CC(=O)c1ccccc1
- hydrogencarbonate: CHEBI:17544; formula CHO3, charge -1; SMILES O=C([O-])O
- H2O [water]: CHEBI:15377; formula H2O, charge 0; SMILES O
- 2 x ATP [ATP(4−)]: CHEBI:30616; formula C10H12N5O13P3, charge -4; SMILES Nc1ncnc2c1ncn2[C@@H]1O[C@H](COP(=O)([O-])OP(=O)([O-])OP(=O)([O-])[O-])[C@@H](O)[C@H]1O
- 3-oxo-3-phenylpropanoate [3-oxo-3-phenylpropionate]: CHEBI:22731; formula C9H7O3, charge -1; SMILES O=C([O-])CC(=O)c1ccccc1
- 2 x ADP [ADP(3−)]: CHEBI:456216; formula C10H12N5O10P2, charge -3; SMILES Nc1ncnc2c1ncn2[C@@H]1O[C@H](COP(=O)([O-])OP(=O)([O-])[O-])[C@@H](O)[C@H]1O
- 2 x phosphate [hydrogenphosphate]: CHEBI:43474; formula HO4P, charge -2; SMILES O=P([O-])([O-])O
- 2 x H(+) [hydron]: CHEBI:15378; formula H, charge 1; SMILES [H+]
Reaction SMILES (left to right): CC(=O)C1=CC=CC=C1.O=C([O-])O.NC1=NC=NC2=C1N=CN2[C@@H]1O[C@H](COP(=O)([O-])OP(=O)([O-])OP(=O)([O-])[O-])[C@@H](O)[C@H]1O.NC1=NC=NC2=C1N=CN2[C@@H]1O[C@H](COP(=O)([O-])OP(=O)([O-])OP(=O)([O-])[O-])[C@@H](O)[C@H]1O.[H]O[H]>>O=C([O-])CC(=O)C1=CC=CC=C1.NC1=NC=NC2=C1N=CN2[C@@H]1O[C@H](COP(=O)([O-])OP(=O)([O-])[O-])[C@@H](O)[C@H]1O.NC1=NC=NC2=C1N=CN2[C@@H]1O[C@H](COP(=O)([O-])OP(=O)([O-])[O-])[C@@H](O)[C@H]1O.O=P([O-])([O-])O.O=P([O-])([O-])O.[H+].[H+]
Status: approved, chemically balanced.
Cross-references: MetaCyc RXN-1303; KEGG R05453

Enzymes curated in Swiss-Prot (5 proteins, 1 organisms):
- Aromatoleum aromaticum (strain DSM 19018 / LMG 30748 / EbN1) (Azoarcus sp. (strain EbN1)): apc1, Acetophenone carboxylase alpha subunit (Q5P5G2; experimental; PMID:20047908); apc2, Acetophenone carboxylase beta subunit (Q5P5G3; experimental; PMID:20047908); apc3, Acetophenone carboxylase gamma subunit (Q5P5G4; experimental; PMID:20047908); apc4, Acetophenone carboxylase delta subunit (Q5P5G5; experimental; PMID:20047908); apc5, Acetophenone carboxylase epsilon subunit (Q5P5G6; experimental; PMID:20047908)

Literature: PMID:20047908
